Candidate Homo sapiens genes, from OCR of the figure and alias matching: TIA1, G3BP1, ATF4

Caption: Schematic representation of the integrates stress response (ISR) in the context of muscular disorders. Stressor-specific response pathways converge into a unified pathway by means of ISR. Central mechanism of the ISR is the phosphorylation of eukaryotic translation initiation factor 2α (eIF2α), leading to the translational inhibition of the preinitiation complex. The non-translating complexes are incorporated into stress granules together with other RNA-binding proteins (e.g., TIA1 and G3BP1). In muscle diseases, both an impaired stress granule formation, as well as altered stress granule dynamics, have been identified as pathogenic mechanisms. Furthermore, a defective stress granule degradation via autophagic pathways has been considered to contribute to disease progression.
Paper: Cellular Stress in the Pathogenesis of Muscular Disorders—From Cause to Consequence. Alexander Mensch, et al. Int J Mol Sci. 2020 Aug;21(16):5830. PMC7461575, F4
Pathway figure: Integrates stress response (ISR) in the context of muscular disorders
